Curated chemical-gene interactions, Comparative Toxicogenomics Database
Organism: Mus musculus

Interactions in context:
- ABCB1A protein results in decreased susceptibility to the compound (PMID 20513441)
- the compound results in increased susceptibility to [ABCB1A protein results in increased transport of Xanthenes] (PMID 20513441)

Compound: triclabendazole sulfoxide (MeSH C085104)
